Candidate Genes and Pathways in Rice Co-Responding to Drought and Salt Identified by gcHap Network
Candidate Genes and Pathways in Rice Co-Responding to Drought and Salt Identified by gcHap Network. Zhiqi Hao, et al. Int J Mol Sci. 2022 Apr;23(7):4016. PMC8999833, F3

Dissection of gcHap-network pathway of important drought and salt co-response genes. These gene-related pathways and elite haplotypes for drought and salt co-response genes are indicated in the blue box. Firstly, OsAUX1, OsPYL5, and OsbZIPs (3 genes) were enriched in osa04075 that mainly included the auxin (AUX), ABA, and salicylic acid (SA) related pathways. The two rice auxin receptor genes OsTIR1 and OsAFB2 were targeted by OsmiR393, and the MYB transcription factor MYB77 interacted with both IAA19 and ARFs. H2O2 has been found to be involved in the morphogenesis of ARF. ABA occupies an important position in plant growth and plant development, and the components of the ABA signaling pathway mainly include OsPYLs, OsPP2C, OsSAPKs, and some transcription factors (TFs). Secondly, RNA secondary structure was influenced via the osa03040 or another pathway, which changed the activity and expression of HSF associated genes. Moreover, OsHSPs are associated with primary metabolism and signal transduction. Thirdly, the interaction of the Ca2+ and ROS signaling pathways has an important role in the regulatory network of plant immunity. Component changes in the MAPK cascade pathway were influenced by the activation of the ROS pathway. The PYL-PP2C-SnRK2 core ABA-signaling module activates a MAPK cascade, which may regulate many ABA effector proteins through phosphorylation. The MAPK cascade could also be activated by the PYL-PP2C-SnRK2 core ABA signaling module, which regulates ABA-related proteins through phosphorylation.

Automatic matches of the figure's words to Homo sapiens gene names (unchecked): NPR1, HAP1, BAS, ADM
